Organism: Homo sapiens
Source: iPTMnet

Substrates (phosphorylation sites) (2):
- BAD (BCL2 associated agonist of cell death): S75 (HPRD); PMID 10521512, 10837486, 10880354, 12897128, 9381178
- PAK5 (p21 (RAC1) activated kinase 5): S573 (HPRD); PMID 11756552

Enzyme: PAK7 (p21 (RAC1) activated kinase 5)
